EC 3.6.4.3: microtubule-severing ATPase (BRENDA)
Reaction: ATP + H2O = ADP + phosphate
Class: Hydrolases > Acting on acid anhydrides > Acting on acid anhydrides to facilitate cellular and subcellular movement
Synonyms: adseverin, Arabidopsis thaliana katanin small subunit, AtKSS, D-spastin, DGL1, Dm-Kat60, Drosophila katanin Dm-Kat60, kananin, katanin, katanin p60, katanin p60 ATPase-containing subunit A1, katanin p60 microtubule-severing protein, kinesin spindle protein, kp60-NTD, KSP, mei-1, MEI-1/MEI-2 complex, MEI-1/MEI-2 katanin complex, microtuble severing AAA ATPase spastin, microtuble-severing AAA ATPase, microtuble-severing ATPase spastin, microtubule severing protein, microtubule-severing AAA ATPase, microtubule-severing ATPase, microtubule-severing complex katanin, microtubule-severing complex MEI-1/MEI-2 katanin, microtubule-severing protein, microtubule-stimulated ATPase, MT-severing AAA ATPase, P60, P60-kananin, P60-katanin, p81-p60, Pf15, plant microtubule-severing protein, rice KTN1, scinderin, SPAS-1, spastin, spastin AAA domain, SPG4, Sug1p, vertebrate katanin